WRAP73 (WD repeat containing, antisense to TP73)
Signalling relations curated in SPIKE. Organism: Homo sapiens.

Interacts with: SSR3 (Y2H) [PMID 17145710]; MYH11 (Y2H) [PMID 17145710]; BAG6 (Y2H) [PMID 17145710, 17353931]; GNL3 (Y2H) [PMID 17145710]; GPS1 (Y2H) [PMID 17145710, 17353931]; ARMC6 (Y2H) [PMID 17145710, 17353931]; SSR4 (Y2H) [PMID 17145710, 17353931]; RTF2 (Y2H) [PMID 17145710]; PSMD3 (Y2H) [PMID 17145710, 17353931]; STIP1 (Y2H) [PMID 17145710, 17353931]; COPS2 (Y2H) [PMID 17145710, 17353931]; PPL (Y2H) [PMID 17145710]; GET4 (Y2H) [PMID 17145710, 17353931]; PHYH (Y2H) [PMID 17145710, 17353931]; MYO1C (Y2H) [PMID 17145710, 17353931]; PDHB (Y2H) [PMID 17145710]; CDK2 (Y2H) [PMID 17145710, 17353931]; PFDN6 (Y2H) [PMID 17145710, 17353931]; COPS3 (Y2H) [PMID 17145710, 17353931]; CCAR2 (Y2H) [PMID 17145710, 17353931]; SLC25A22 (Y2H) [PMID 17145710]; VCP (Y2H) [PMID 17145710, 17353931]; MCM3 (Y2H) [PMID 17145710, 17353931]; ATP2A3 (Y2H) [PMID 17145710, 17353931]; OGT (Y2H) [PMID 17145710, 17353931]
Interacts with: COXFA4 (Y2H) [PMID 17145710]; COPS4 (Y2H) [PMID 17145710, 17353931]; PCBP1 (Y2H) [PMID 17145710]; GEMIN4 (Y2H) [PMID 17145710]; CEP135 (Y2H) [PMID 17145710, 17353931]; ATXN10 (Y2H) [PMID 17145710]; OBI1 (IP) [PMID 17353931]; UNC45A (Y2H) [PMID 17145710]; EPPK1 (Y2H) [PMID 17145710]; MSH2 (Y2H) [PMID 17145710]; PFDN1 (Y2H) [PMID 17145710, 17353931]; TRIM28 (Y2H) [PMID 17145710]; LRPPRC (Y2H) [PMID 17145710, 17353931]; PSMB1 (Y2H) [PMID 17145710]; MARS1 (Y2H) [PMID 17145710]; MTHFD1 (Y2H) [PMID 17145710, 17353931]; PSMD2 (Y2H) [PMID 17145710, 17353931]; MTHFD1L (Y2H) [PMID 17145710, 17353931]; LYZ (Y2H) [PMID 17145710]; PFDN2 (Y2H) [PMID 17145710, 17353931]